Candidate Homo sapiens genes, from OCR of the figure and alias matching: RHO, MAL, SRF

Caption: Sarcolemmal actin assembly and nuclear signaling. Recent studies have revealed that cytoplasmic actin assembly/disassembly may regulate transcriptional factors. The rho GTPase is a nodal molecule of this pathway and has been linked to various sarcolemmal activators (G protein coupling receptors, GPCR; tyrosine-kinase receptors, TyR; adhesion plaque complexes; and the caveolae-like structure). Cytoplasmic actin assembly has been found to regulate SRF transcriptional activities through G-actin association with megakaryotic acute leukemia (MAL)/myocardin-related transcriptional factors (MRTF) proteins. STARS (striated muscle activator of rho signaling) also regulates actin disassembly.
Paper: Mechanical stress-strain sensors embedded in cardiac cytoskeleton: Z disk, titin, and associated structures. Masahiko Hoshijima. Am J Physiol Heart Circ Physiol. ;290(4):H1313-H1325. PMC3241960, F5
Pathway figure: Sarcolemmal actin assembly and nuclear signaling
